Sec31a: innate immunity interactions
Curated in InnateDB. Organism: Mus musculus.

Eed interacts with Sec31a (physical association). coimmunoprecipitation, stem cell, embryo, PMID 24457600; affinity chromatography technology, PMID 24457600